Regulon: whiB4 regulon
Species: Mycobacterium tuberculosis H37Rv
Database: CoryneRegNet 7
Regulator gene: Rv3681c, transcriptional regulator WhiB4

Activated targets (1):
- phoP (Rv0757), two component system response transcriptional positive regulator PhoP: experimental (Minch et al. 2015), PMID 25581030
